# Tretoquinol
KEGG drug group DG01049

Class
* Cardiovascular agent
* DG01456  Adrenergic receptor agonist
* DG01455  beta-Adrenergic receptor agonist
* DG01452  beta2-Adrenergic receptor agonist

Members
* D08629  Tretoquinol (INN)
* D01978  Trimetoquinol hydrochloride
* D05037  Trimetoquinol hydrochloride hydrate (JP19)  <JP>

Comment
* ATC code: R03AC09 R03CC09
